MNXR116839: femB (gene name)

Reaction: MurNAc-L-Ala-D-isoglutaminyl-L-Lys-(N(6)-tri-Gly)-D-Ala-D-Ala-diphospho-di-trans,octa-cis-undecaprenyl-GlcNAc (MNXM1370452) + 2 a glycyl-[tRNAGly] (MNXM162943) = MurNAc-L-Ala-D-isoglutaminyl-L-Lys-(N(6)-penta-Gly)-D-Ala-D-Ala-diphospho-di-trans,octa-cis-undecaprenyl-GlcNAc (MNXM1370669) + 2 a tRNAGly (MNXM90340)
Not balanced or not checked.
EC numbers: 2.3.2.18 (N-acetylmuramoyl-L-alanyl-D-glutamyl-L-lysyl-(N(6)-triglycine)-D-alanyl-D-alanine-diphosphoundecaprenyl-N-acetylglucosamine:glycine glycyltransferase)

The same reaction in each source database:
- MetaCyc RXN-11297: Und-PP-[beta-D-GlcNAc-(1->4)]-MurNAc-L-Ala-gamma-D-iGln-[N6-(Gly3)]-L-Lys-D-Ala-D-Ala + 2 a glycyl-[tRNAGly] => Und-PP-[beta-D-GlcNAc-(1->4)]-MurNAc-L-Ala-gamma-D-iGln-(6-N-Gly5)-L-Lys-D-Ala-D-Ala + 2 a tRNAGly + 2 H+
- ModelSEED rxn21616 (femB (gene name); N-acetylmuramoyl-L-alanyl-D-glutamyl-L-lysyl-(N6-triglycine)-D-alanyl-D-alanine-diphosphoundecaprenyl-N-acetylglucosamine:glycine glycyltransferase; N-acetylmuramoyl-L-alanyl-D-glutamyl-L-lysyl-(N6-triglycine)-D-alanyl-D-alanine-ditrans,octacis-diphosphoundecaprenyl-N-acetylglucosamine:glycine glycyltransferase; RXN-11297.c): GlcNAc-(1->4)-MurNAc(oyl-L-Ala-gamma-D-iGln-L-Lys-(Gly)3-D-Ala-D-Ala)-diphosphoundecaprenol + 2 Charged-GLY-tRNAs = 2 H+ + GlcNAc-(1->4)-MurNAc(oyl-L-Ala-gamma-D-Glu-L-Lys-(Gly)5-D-Ala-D-Ala)-diphosphoundecaprenol + 2 GLY-tRNAs
